Prucalopride succinate (USAN)
KEGG drug D10152
Also called: Motegrity (TN); Resolor (TN)

[Properties]
  Formula: C18H26ClN3O3. C4H6O4
  Exact mass: 485.1929
  Mol weight: 485.96

[Efficacy]
  Prokinetic, Serotonin receptor agonist

[Targets]
  HTR4

[Pathways of the targets]
  Neuroactive ligand-receptor interaction (hsa04080)
  Serotonergic synapse (hsa04726)

[Class]
  Gastrointestinal agent
  DG01770  Laxative

[Classification]
  Anatomical Therapeutic Chemical (ATC) classification > A ALIMENTARY TRACT AND METABOLISM > A06 DRUGS FOR CONSTIPATION > A06A DRUGS FOR CONSTIPATION > A06AX Other drugs for constipation > A06AX05 Prucalopride
  USP drug classification > Gastrointestinal Agents > Anti-constipation Agents > Prucalopride
  Drug groups > Gastrointestinal agent > DG01770  Laxative > DG00080  Prucalopride
  Drug classes > Gastrointestinal agent > DG01770  Laxative
  Target-based classification of drugs > G Protein-coupled receptors > Rhodopsin family > Serotonin > HTR4
  New drug approvals in the USA [br08319.html] > New molecular entities and new therapeutic biological products
  New drug approvals in Europe [br08329.html] > European public assessment reports (EPAR) authorised medicine
  New drug approvals in the USA, Europe and Japan [br08328.html] > Approval dates by FDA, EMA and PMDA

[Comment]
  Treatment of chronic idiopathic constipation
  ATC code: A06AX05
  Chemical structure group: DG00080
  Product (DG00080): D10152<US>

[Cross-references]
  CAS: 179474-85-2
  PubChem: 135626870
  LigandBox: D10152
